Kinetic measurements of one enzymatic reaction
Escherichia coli: lipopolysaccharide glucosyltransferase II (EC 2.4.1.73).
  forward direction; pH 8.5, 37 °C; concentration(UDPglucose) 0 to 0.0004 M, Km(UDPglucose) 9e-06 M
Salmonella typhimurium: lipopolysaccharide glucosyltransferase I (EC 2.4.1.58).
  forward direction; pH 8.5, 37 °C; Km(Lipopolysaccharide) 3e-05 M, Km(UDPglucose) 0.00033 M
  forward direction; pH 8.5, 37 °C; Km(Lipopolysaccharide) 0.0001 M

Reaction: UDPglucose + Lipopolysaccharide <-> UDP + D-Glucosyllipopolysaccharide (SABIO-RK)
Pathways: Lipopolysaccharide biosynthesis
KEGG Reaction: R01994
MetaNetX Reaction: MNXR152308
MetaCyc Reaction: 2.4.1.58-RXN